MNXR145542: carboxymycobactin-synthesis

Reaction: 2 octanoyl-CoA (MNXM1093479) + 2 (R)-3-hydroxybutanoate (MNXM1104965) + 4 L-lysine (MNXM1364268) + 2 ATP (MNXM3) + 4 NADP(+) (MNXM5) + 2 salicylate (MNXM730078) + 7 O2 (MNXM735438) + 2 L-serine (MNXM737787) = 2 CO2 (MNXM13) + 2 ADP (MNXM40333) + 2 CoA (MNXM727276) + 4 NADPH (MNXM738702) + 2 Carboxymycobactin T (R=8 carbon, final carbon is carboxyl group) (MNXM8372) + 2 phosphate (MNXM9) + 10 H2O (WATER)
Not balanced or not checked.
Compounds:
- octanoyl-CoA (MNXM1093479; chebi:57386), C29H46N7O17P3S, charge -4, SMILES CCCCCCCC(=O)SCCNC(=O)CCNC(=O)[C@H](O)C(C)(C)COP(=O)([O-])OP(=O)([O-])OC[C@H]1O[C@@H](N2C=NC3=C2N=CN=C3N)[C@H](O)[C@@H]1OP(=O)([O-])[O-]
- (R)-3-hydroxybutanoate (MNXM1104965; chebi:10983), C4H7O3, charge -1, SMILES C[C@@H](O)CC(=O)[O-]
- L-lysine (MNXM1364268; chebi:32551), C6H15N2O2, charge 1, SMILES [NH3+]CCCC[C@H]([NH3+])C(=O)[O-]
- ATP (MNXM3; chebi:30616), C10H12N5O13P3, charge -4, SMILES NC1=NC=NC2=C1N=CN2[C@@H]1O[C@H](COP(=O)([O-])OP(=O)([O-])OP(=O)([O-])[O-])[C@@H](O)[C@H]1O
- NADP(+) (MNXM5; chebi:58349), C21H25N7O17P3, charge -3, SMILES NC(=O)C1=CC=C[N+]([C@@H]2O[C@H](COP(=O)([O-])OP(=O)([O-])OC[C@H]3O[C@@H](N4C=NC5=C4N=CN=C5N)[C@H](OP(=O)([O-])[O-])[C@@H]3O)[C@@H](O)[C@H]2O)=C1
- salicylate (MNXM730078; chebi:30762), C7H5O3, charge -1, SMILES O=C([O-])C1=C(O)C=CC=C1
- O2 (MNXM735438; chebi:15379), O2, charge 0, SMILES O=O
- L-serine (MNXM737787; chebi:33384), C3H7NO3, charge 0, SMILES [NH3+][C@@H](CO)C(=O)[O-]
- CO2 (MNXM13; chebi:16526), CO2, charge 0, SMILES O=C=O
- ADP (MNXM40333; chebi:456216), C10H12N5O10P2, charge -3, SMILES NC1=NC=NC2=C1N=CN2[C@@H]1O[C@H](COP(=O)([O-])OP(=O)([O-])[O-])[C@@H](O)[C@H]1O
- CoA (MNXM727276; chebi:57287), C21H32N7O16P3S, charge -4, SMILES CC(C)(COP(=O)([O-])OP(=O)([O-])OC[C@H]1O[C@@H](N2C=NC3=C2N=CN=C3N)[C@H](O)[C@@H]1OP(=O)([O-])[O-])[C@@H](O)C(=O)NCCC(=O)NCCS
- NADPH (MNXM738702; chebi:57783), C21H26N7O17P3, charge -4, SMILES NC(=O)C1=CN([C@@H]2O[C@H](COP(=O)([O-])OP(=O)([O-])OC[C@H]3O[C@@H](N4C=NC5=C4N=CN=C5N)[C@H](OP(=O)([O-])[O-])[C@@H]3O)[C@@H](O)[C@H]2O)C=CC1
- Carboxymycobactin T (R=8 carbon, final carbon is carboxyl group) (MNXM8372; biggM:cmcbtt)
- phosphate (MNXM9; chebi:43474), HO4P, charge -2, SMILES [H]OP(=O)([O-])[O-]
- H2O (WATER; mnx:WATER), H2O, charge 0, SMILES [H]O[H]

The same reaction in each source database:
- BiGG MCBTS3: ADP C10H12N5O10P2 + CO2 CO2 + Coenzyme A + 2 H+ + 5 H2O H2O + 2 Nicotinamide adenine dinucleotide phosphate - reduced + Phosphate + Carboxymycobactin T (R=8 carbon, final carbon is carboxyl group) = ATP C10H12N5O13P3 + 2 L-Lysine + 2 Nicotinamide adenine dinucleotide phosphate + 3.5 O2 O2 + Octanoyl-CoA (n-C8:0CoA) + L-Serine + Salicylate + (R)-3-Hydroxybutanoate
- ModelSEED rxn10710 (carboxymycobactin-synthesis; MCBTS3; carboxymycobactin synthesis): ATP + 2 NADP + 3.5 O2 + 2 L-Lysine + L-Serine + SALC + (R)-3-Hydroxybutanoate + Octanoyl-CoA = 5 H2O + 2 NADPH + ADP + Phosphate + CoA + CO2 + 2 H+ + carboxymycobactin T (R=8 carbon, final carbon is carboxyl group)
